MNXR157013: Exchange of PheAsp

Reaction: Phenylalanyl-Aspartate [side 1] = Phenylalanyl-Aspartate [side 2]
Mass and charge balanced. Transport between compartments.
Compounds:
- Phenylalanyl-Aspartate (MNXM744832; biggM:pheasp), C13H15N2O5, charge -1, SMILES N[C@H](CC1=CC=CC=C1)C(=O)N[C@@H](CC(=O)[O-])C(=O)O

The same reaction in each source database:
- BiGG EX_pheasp_e (Exchange of PheAsp): Phenylalanyl-Aspartate [model boundary] = Phenylalanyl-Aspartate [extracellular]
